N-acetylmuramate degradation in Rippkaea orientalis (strain PCC 8801 / RF-1) (Cyanothece sp. (strain PCC 8801))

Class: Amino-sugar metabolism

Member: N-acetylmuramic acid 6-phosphate etherase, gene murQ (PCC8801_2034), UniProt B7JYZ1, EC 4.2.1.126
  N-acetyl-D-muramate 6-phosphate + H2O = N-acetyl-D-glucosamine 6-phosphate + (R)-lactate [RHEA:26410]
  Evidence for the pathway: by sequence model
